Relations of Homo sapiens STPG1 in Comparative Toxicogenomics Database, through Pathway Commons

STPG1 is affected by (-)-epigallocatechin 3-gallate [PMID 22079256]; Copper [PMID 20971185]; Lactic Acid [PMID 30851411]; aflatoxin B1 [PMID 27153756]; all-trans-retinoic acid [PMID 33167477]; aristolochic acid A [PMID 33212167]; bisphenol A [PMID 31601247]; cadmium atom [PMID 35301059]; cyclosporin A [PMID 20106945, 25562108]; entinostat [PMID 27188386]; lead(0) [PMID 28903495]; paracetamol [PMID 29067470]; potassium chromate [PMID 22079256]; thimerosal [PMID 27188386]; valproic acid [PMID 23179753, 24935251].